Caption: Biosynthetic pathway toward cis‐(+)‐12‐OPDA (4) and undesired side products.
Paper: From a Biosynthetic Pathway toward a Biocatalytic Process and Chemocatalytic Modifications: Three‐Step Enzymatic Cascade to the Plant Metabolite cis‐(+)‐12‐OPDA and Metathesis‐Derived Products. Jana Löwe, et al. Adv Sci (Weinh). 2020 Jul;7(13):1902973. PMC7341106, F1
Pathway figure: Biosynthetic pathway toward cis‐(+)‐12‐OPDA (4) and undesired side products
